MNXR176200: ferredoxin:protochlorophyllide reductase (ATP-dependent)

Reaction: chlorophyllide a + 2 ATP + Reduced-ferredoxins + 2 H2O = monovinyl protochlorophyllide a + 2 ADP + Oxidized-ferredoxins + 2 phosphate
Not balanced or not checked.
Compounds:
- chlorophyllide a (MNXM1108183; chebi:16900), C35H34MgN4O5, charge 0, SMILES C=CC1=C2C=C3C(C)=C(CC)C4=[N+]3[Mg-2]35N2C(=C1C)C=C1[C@@H](C)[C@H](CCC(=O)O)C(=[N+]13)C1=C2C(=C(C)C(=C4)N25)C(=O)[C@@H]1C(=O)OC
- ATP (MNXM3; chebi:30616), C10H12N5O13P3, charge -4, SMILES NC1=NC=NC2=C1N=CN2[C@@H]1O[C@H](COP(=O)([O-])OP(=O)([O-])OP(=O)([O-])[O-])[C@@H](O)[C@H]1O
- Reduced-ferredoxins (MNXM681091; seedM:cpd28082), Fe2S2*8, charge 5, SMILES [*][*][Fe+2]1([*][*])S[Fe+3]([*][*])([*][*])S1
- H2O (WATER; mnx:WATER), H2O, charge 0, SMILES [H]O[H]
- monovinyl protochlorophyllide a (MNXM158130; chebi:25415)
- ADP (MNXM40333; chebi:456216), C10H12N5O10P2, charge -3, SMILES NC1=NC=NC2=C1N=CN2[C@@H]1O[C@H](COP(=O)([O-])OP(=O)([O-])[O-])[C@@H](O)[C@H]1O
- Oxidized-ferredoxins (MNXM588581; seedM:cpd27757), Fe2S2*8, charge 6, SMILES [*][*][Fe+3]1([*][*])S[Fe+3]([*][*])([*][*])S1
- phosphate (MNXM9; chebi:43474), HO4P, charge -2, SMILES [H]OP(=O)([O-])[O-]
EC numbers: 1.3.7.7 (ferredoxin:protochlorophyllide reductase (ATP-dependent))

The same reaction in each source database:
- ModelSEED rxn22222 (ferredoxin:protochlorophyllide reductase (ATP-dependent); ATP-dependent ferredoxin:protochlorophyllide-a 7,8-oxidoreductase; RXN-11902.c; light-independent protochlorophyllide reductase): 2 H2O + 2 ATP + Chlorophyllide + Reduced-ferredoxins = 2 ADP + 2 Phosphate + 4 H+ + monovinyl protochlorophyllide a + Oxidized-ferredoxins
